One subsystem of iECNA114_1301, a genome-scale metabolic model of Escherichia coli NA114: 17 reactions and 17 genes.
The model file names no subsystems; reactions are grouped by the subsystem or pathway that their identifiers have in BiGG, VMH, KEGG or MetaCyc, so a group may be only a fragment of its pathway.

1. Dihydroxy-acid dehydratase (2,3-dihydroxy-3-methylbutanoate), EC 4.2.1.9
   (R)-2,3-Dihydroxy-3-methylbutanoate => 3-Methyl-2-oxobutanoate + H2O  (cytosol)
   Genes: ilvD [ECNA114_3911]
   Rhea 24810, 24811; KEGG R04441; MetaNetX MNXR97358

2. 2-isopropylmalate synthase, EC 2.3.3.13
   3-Methyl-2-oxobutanoate + Acetyl-CoA + H2O => 3-Carboxy-3-hydroxy-4-methylpentanoate + Coenzyme A + H+  (cytosol)
   Genes: leuA [ECNA114_0069]
   Rhea 21527, 21525; KEGG R01213; MetaNetX MNXR100879

3. 2-isopropylmalate hydratase, EC 4.2.1.33
   2-Isopropylmaleate + H2O <=> 3-Carboxy-3-hydroxy-4-methylpentanoate  (cytosol)
   Genes: leuD [ECNA114_0066] and leuC [ECNA114_0067]
   Rhea 16293, 16295; KEGG R03968; MetaNetX MNXR100826

4. Valine transaminase, EC 2.6.1.42, 2.6.1.6
   2-Oxoglutarate + L-Valine <=> 3-Methyl-2-oxobutanoate + L-Glutamate  (cytosol)
   Genes: ilvE [ECNA114_3910]
   Rhea 24813, 24816; KEGG R01214; MetaNetX MNXR96230

5. Valine-pyruvate aminotransferase, EC 2.6.1.66
   3-Methyl-2-oxobutanoate + L-Alanine <=> Pyruvate + L-Valine  (cytosol)
   Genes: avtA [ECNA114_3724]
   Rhea 22915, 22914; KEGG R01215; MetaNetX MNXR105217

6. 2-aceto-2-hydroxybutanoate synthase, EC 2.2.1.6
   2-Oxobutanoate + H+ + Pyruvate => (S)-2-Aceto-2-hydroxybutanoate + CO2  (cytosol)
   Genes: (ilvN [ECNA114_3825] and ilvB [ECNA114_3826]) or (ilvI [ECNA114_0071] and ilvH [ECNA114_0072])
   Rhea 27657, 27655; KEGG R08648; MetaNetX MNXR95260

7. Ketol-acid reductoisomerase (2-Acetolactate), EC 1.1.1.86
   (S)-2-Aceto-2-hydroxybutanoate + H+ + Nicotinamide adenine dinucleotide phosphate - reduced <=> (R)-2,3-Dihydroxy-3-methylpentanoate + Nicotinamide adenine dinucleotide phosphate  (cytosol)
   Genes: ilvC [ECNA114_3914]
   Rhea 13496, 13494; MetaNetX MNXR100902

8. Dihydroxy-acid dehydratase (2,3-dihydroxy-3-methylpentanoate), EC 4.2.1.9
   (R)-2,3-Dihydroxy-3-methylpentanoate => (S)-3-Methyl-2-oxopentanoate + H2O  (cytosol)
   Genes: ilvD [ECNA114_3911]
   Rhea 27694, 27696; KEGG R05070; MetaNetX MNXR97359

9. Isoleucine transaminase, EC 2.6.1.42
   2-Oxoglutarate + L-Isoleucine <=> (S)-3-Methyl-2-oxopentanoate + L-Glutamate  (cytosol)
   Genes: ilvE [ECNA114_3910]
   Rhea 24803, 24802; KEGG R02199; MetaNetX MNXR96228

10. Leucine transaminase (irreversible), EC 2.6.1.42, 2.6.1.6, 2.6.1.67
   4-Methyl-2-oxopentanoate + L-Glutamate => 2-Oxoglutarate + L-Leucine  (cytosol)
   Genes: ilvE [ECNA114_3910] or ECNA114_4216
   Rhea 18323, 18324; KEGG R01090; MetaNetX MNXR96229

11. Acetolactate synthase, EC 2.2.1.6
   H+ + 2 Pyruvate => (S)-2-Acetolactate + CO2  (cytosol)
   Genes: (ilvN [ECNA114_3825] and ilvB [ECNA114_3826]) or (ilvI [ECNA114_0071] and ilvH [ECNA114_0072])
   Rhea 25252, 25251; KEGG R00226; MetaNetX MNXR95271

12. Ketol-acid reductoisomerase (2,3-dihydroxy-3-methylbutanoate), EC 1.1.1.86, 1.1.1.383
   (R)-2,3-Dihydroxy-3-methylbutanoate + Nicotinamide adenine dinucleotide phosphate <=> (S)-2-Acetolactate + H+ + Nicotinamide adenine dinucleotide phosphate - reduced  (cytosol)
   Genes: ilvC [ECNA114_3914]
   Rhea 22070, 22068; KEGG R04439; MetaNetX MNXR97523

13. 3-isopropylmalate dehydrogenase, EC 1.1.1.85
   3-Carboxy-2-hydroxy-4-methylpentanoate + Nicotinamide adenine dinucleotide => 3-Carboxy-4-methyl-2-oxopentanoate + H+ + Nicotinamide adenine dinucleotide - reduced  (cytosol)
   Genes: leuB [ECNA114_0068]
   Rhea 10894, 10893; KEGG R04426; MetaNetX MNXR100878

14. 2-Oxo-4-methyl-3-carboxypentanoate decarboxylation, EC 1.1.1.85
   3-Carboxy-4-methyl-2-oxopentanoate + H+ => 4-Methyl-2-oxopentanoate + CO2  (cytosol)
   Genes: none (spontaneous)
   Rhea 25078, 25080; KEGG R01652; MetaNetX MNXR102180

15. 3-isopropylmalate dehydratase, EC 4.2.1.33
   3-Carboxy-2-hydroxy-4-methylpentanoate <=> 2-Isopropylmaleate + H2O  (cytosol)
   Genes: leuD [ECNA114_0066] and leuC [ECNA114_0067]
   Rhea 10679, 10677; KEGG R04001; MetaNetX MNXR100827

16. L-threonine deaminase, EC 4.3.1.19
   L-Threonine => 2-Oxobutanoate + Ammonium  (cytosol)
   Genes: tdcB [ECNA114_4342] or ilvA2 [ECNA114_39121]
   Rhea 22108, 22111; KEGG R00996; MetaNetX MNXR104714

17. 3-hydroxyisobutyryl-CoA hydrolase, EC 3.1.2.4
   (S)-3-Hydroxyisobutyryl-CoA + H2O => 3-Hydroxy-2-methylpropanoate + Coenzyme A + H+  (cytosol)
   Genes: ECNA114_4209 or ECNA114_4425
   MetaNetX MNXR137943

Subsystem: Valine, leucine, and isoleucine metabolism